Lee2010 - Genome-scale metabolic network of Zymomonas mobilis (iZmobMBEL601) (BioModels MODEL1507180031): genome-scale metabolic model of Zymomonas mobilis
Lee2010 - Genome-scale metabolic network of Zymomonas mobilis (iZmobMBEL601)
This model is described in the article:
The genome-scale metabolic network analysis of Zymomonas mobilis ZM4 explains physiological features and suggests ethanol and succinic acid production strategies.
Lee KY, Park JM, Kim TY, Yun H, Lee SY.
Microb. Cell Fact. 2010; 9: 94
BACKGROUND: Zymomonas mobilis ZM4 is a Gram-negative bacterium that can efficiently produce ethanol from various carbon substrates, including glucose, fructose, and sucrose, via the Entner-Doudoroff pathway. However, systems metabolic engineering is required to further enhance its metabolic performance for industrial application. As an important step towards this goal, the genome-scale metabolic model of Z. mobilis is required to systematically analyze in silico the metabolic characteristics of this bacterium under a wide range of genotypic and environmental conditions. RESULTS: The genome-scale metabolic model of Z. mobilis ZM4, ZmoMBEL601, was reconstructed based on its annotated genes, literature, physiological and biochemical databases. The metabolic model comprises 579 metabolites and 601 metabolic reactions (571 biochemical conversion and 30 transport reactions), built upon extensive search of existing knowledge. Physiological features of Z. mobilis were then examined using constraints-based flux analysis in detail as follows. First, the physiological changes of Z. mobilis as it shifts from anaerobic to aerobic environments (i.e. aerobic shift) were investigated. Then the intensities of flux-sum, which is the cluster of either all ingoing or outgoing fluxes through a metabolite, and the maximum in silico yields of ethanol for Z. mobilis and Escherichia coli were compared and analyzed. Furthermore, the substrate utilization range of Z. mobilis was expanded to include pen

The model has 601 reactions, 578 metabolites and 0 genes. Metabolites by compartment: cell 578.

Subsystems (reactions, genes):
- Reactions with no subsystem: 590, 0
- Exchange and demand reactions: 11, 0

Biomass reaction Rxn_Biomass: 16.45 ATP + 0.027 DNA + 0.025 GLYCOGEN + 0.028 HOPANOIDS + 0.025 PEPTIDO + 0.053 PHOSPHOLIPID + 0.605 PROTEIN + 0.195 RNA + 0.038 SMALL_MOLECULES + 0.004 TAG => 16.45 ADP + 16.45 PI